Organisms with evidence: Ipomoea batatas
Source: MetaCyc

Steps:
1. (E)-caffeoyl-CoA + 2-oxoglutarate + oxygen => 2,4,6-trihydroxycinnamoyl-CoA + succinate + CO2 (EC 1.14.11.-)
   enzyme: caffeoyll 2-hydroxylase [Ipomoea batatas], encoded by C2'H (G9M9M4); cofactors: Fe2+
2. 2,4,6-trihydroxycinnamoyl-CoA => esculetin + coenzyme A
   no enzyme is linked to this step in the database

Genes (1): C2'H

This is the pathway esculetin biosynthesis

Identifier: PWY-5349
Pathway class: Coumarins Biosynthesis
Linked pathways: caffeate -> free phenylpropanoid acid biosynthesis
Expected taxonomic range: Magnoliopsida
